Kinetic measurements of one enzymatic reaction
Aspergillus fumigatus: chanoclavine-I dehydrogenase (EC 1.1.1.332), fgaDH (D3J0Z1). Source: Ergot alkaloid biosynthesis in Aspergillus fumigatus: conversion of chanoclavine-I to chanoclavine-I aldehyde catalyzed by a short-chain alcohol dehydrogenase FgaDH (PMID 20039019).
  - forward direction; rate law Michaelis-Menten; recombinant; pH 7.5, 37 °C; kcat 0.38 s^-1, concentration(unknown compound) 8.4e-08 M, concentration(NAD+) 0.01 M, Vmax 3.1e-06 mol s^-1 g^-1, concentration(Chanoclavine-I) 0 to 0.002 M, Km(Chanoclavine-I) 0.00027 M
  - forward direction; rate law Michaelis-Menten; recombinant; pH 7.5, 37 °C; Vmax 3.1e-06 mol s^-1 g^-1, concentration(Chanoclavine-I) 0.001 M, kcat 0.38 s^-1, Km(NAD+) 0.0011 M, concentration(unknown compound) 8.4e-08 M, concentration(NAD+) 0 to 0.01 M

Reaction: NAD+ + Chanoclavine-I <-> NADH + H+ + Chanoclavine-I aldehyde (SABIO-RK)
Pathways: Biosynthesis of secondary metabolites; Indole alkaloid biosynthesis
KEGG Reaction: R10128
MetaNetX Reaction: MNXR172665